Organism: Clostridium botulinum (strain Kyoto / Type A2)

Sub-pathway: L-histidine from 5-phospho-alpha-D-ribose 1-diphosphate
Step 1 of 9: ATP phosphoribosyltransferase, gene hisG (CLM_1807), UniProt C1FN36, EC 2.4.2.17
  1-(5-phospho-beta-D-ribosyl)-ATP + diphosphate = 5-phospho-alpha-D-ribose 1-diphosphate + ATP [RHEA:18473]
  Location: Cytoplasm
  Evidence for the pathway: by sequence model
Step 1 of 9: ATP phosphoribosyltransferase regulatory subunit, gene hisZ (CLM_1806), UniProt C1FN35
  Location: Cytoplasm
  Function: Required for the first step of histidine biosynthesis. May allow the feedback regulation of ATP phosphoribosyltransferase activity by histidine.
  Evidence for the pathway: by sequence model
Step 2 of 9: Phosphoribosyl-ATP pyrophosphatase, gene hisE (CLM_1815), UniProt C1FN44, EC 3.6.1.31
  1-(5-phospho-beta-D-ribosyl)-ATP + H2O = 1-(5-phospho-beta-D-ribosyl)-5'-AMP + diphosphate + H(+) [RHEA:22828]
  Location: Cytoplasm
  Evidence for the pathway: by sequence model
Step 3 of 9: Phosphoribosyl-AMP cyclohydrolase, gene hisI (CLM_1814), UniProt C1FN43, EC 3.5.4.19
  1-(5-phospho-beta-D-ribosyl)-5'-AMP + H2O = 1-(5-phospho-beta-D-ribosyl)-5-[(5-phospho-beta-D-ribosylamino)methylideneamino]imidazole-4-carboxamide [RHEA:20049]
  Cofactors: Mg(2+), Zn(2+)
  Location: Cytoplasm
  Evidence for the pathway: by sequence model
Step 4 of 9: 1-(5-phosphoribosyl)-5-[(5-phosphoribosylamino)methylideneamino] imidazole-4-carboxamide isomerase, gene hisA (CLM_1811), UniProt C1FN40, EC 5.3.1.16
  1-(5-phospho-beta-D-ribosyl)-5-[(5-phospho-beta-D-ribosylamino)methylideneamino]imidazole-4-carboxamide = 5-[(5-phospho-1-deoxy-D-ribulos-1-ylimino)methylamino]-1-(5-phospho-beta-D-ribosyl)imidazole-4-carboxamide [RHEA:15469]
  Location: Cytoplasm
  Evidence for the pathway: by sequence model
Step 5 of 9: Imidazole glycerol phosphate synthase subunit HisF, gene hisF (CLM_1813), UniProt C1FN42, EC 4.3.2.10
  5-[(5-phospho-1-deoxy-D-ribulos-1-ylimino)methylamino]-1-(5-phospho-beta-D-ribosyl)imidazole-4-carboxamide + L-glutamine = D-erythro-1-(imidazol-4-yl)glycerol 3-phosphate + 5-amino-1-(5-phospho-beta-D-ribosyl)imidazole-4-carboxamide + L-glutamate + H(+) [RHEA:24793]
  Location: Cytoplasm
  Function: IGPS catalyzes the conversion of PRFAR and glutamine to IGP, AICAR and glutamate. The HisF subunit catalyzes the cyclization activity that produces IGP and AICAR from PRFAR using the ammonia provided by the HisH subunit.
  Evidence for the pathway: by sequence model
Step 6 of 9: Imidazoleglycerol-phosphate dehydratase, gene hisB (CLM_1809), UniProt C1FN38, EC 4.2.1.19
  D-erythro-1-(imidazol-4-yl)glycerol 3-phosphate = 3-(imidazol-4-yl)-2-oxopropyl phosphate + H2O [RHEA:11040]
  Location: Cytoplasm
  Evidence for the pathway: by sequence model
Step 7 of 9: Histidinol-phosphate aminotransferase, gene hisC (CLM_1812), UniProt C1FN41, EC 2.6.1.9
  L-histidinol phosphate + 2-oxoglutarate = 3-(imidazol-4-yl)-2-oxopropyl phosphate + L-glutamate [RHEA:23744]
  Cofactors: pyridoxal 5'-phosphate
  Evidence for the pathway: by sequence model

Pathway: L-histidine biosynthesis (amino-acid biosynthesis) in Clostridium botulinum (strain Kyoto / Type A2).
